soluble calcium-activated nucleotidase 1
KEGG ortholog K12304
Symbol: CANT1
EC: 3.6.1.6

## Reactions catalysed
* UDP + H2O <=> UMP + Orthophosphate (R00155)
* GDP + H2O <=> GMP + Orthophosphate (R00328)
* IDP + H2O <=> IMP + Orthophosphate (R00961)

## Pathways
* Purine metabolism (map00230)
* Pyrimidine metabolism (map00240)
* Metabolic pathways (map01100)
* Nucleotide metabolism (map01232)

## Diseases
* Multiple epiphyseal dysplasia (H00476)
* Desbuquois syndrome (H00494)

## Functional classification
* Enzymes > 3. Hydrolases > 3.6  Acting on acid anhydrides > 3.6.1  In phosphorus-containing anhydrides > 3.6.1.6  nucleoside diphosphate phosphatase

## Genes in model organisms
* Homo sapiens (human): CANT1
* Mus musculus (house mouse): Cant1
* Drosophila melanogaster (fruit fly): CG5276
* Caenorhabditis elegans (nematode): apy-1, ZK563.7
* Rattus norvegicus (rat): Cant1
* Danio rerio (zebrafish): cant1a, cant1b

## Cross-references
* GO: 0017110

## References
* Failer BU et al. Cloning, expression, and functional characterization of a Ca(2+)-dependent endoplasmic reticulum nucleoside diphosphatase. J Biol Chem 277:36978-86 (2002) doi:10.1074/jbc.M201656200
